CYP2D6 (cytochrome P450, family 2, subfamily D, polypeptide 6)
Signalling relations curated in SPIKE. Organism: Homo sapiens.

- Upstream: HNF4A regulates (effect not stated) CYP2D6 by transcription regulation [Cairns 1996, PMID 8810289]